Equation: N(tele)-phospho-L-histidyl-[protein] + H2O = L-histidyl-[protein] + phosphate
Left side:
- N(tele)-phospho-L-histidyl-[protein]: GENERIC:10719; reactive part N(tele)-phospho-L-histidine residue (CHEBI:83586)
- H2O [water]: CHEBI:15377; formula H2O, charge 0; SMILES O
Right side:
- L-histidyl-[protein]: GENERIC:9745; reactive part L-histidine residue (CHEBI:29979)
- phosphate [hydrogenphosphate]: CHEBI:43474; formula HO4P, charge -2; SMILES O=P([O-])([O-])O
Reaction SMILES (left to right): *N[C@@H](CC1=CN(P(=O)([O-])[O-])C=N1)C(*)=O.[H]O[H]>>*N[C@@H](CC1=CNC=N1)C(*)=O.O=P([O-])([O-])O
Status: approved, chemically balanced.

Enzymes curated in Swiss-Prot (6 proteins, 6 organisms):
- Homo sapiens (Human): PHPT1 (Q9NRX4; experimental; PMID:19836471, PMID:25574816)
- Oryctolagus cuniculus (Rabbit): PHPT1 (P83468; experimental; PMID:12468887)
- Sus scrofa (Pig): PHPT1 (P59083; experimental; PMID:12383260)
- Bos taurus (Bovine): PHPT1 (Q32PA4; by similarity)
- Mus musculus (Mouse): Phpt1 (Q9DAK9; by similarity)
- Pongo abelii (Sumatran orangutan) (Pongo pygmaeus abelii): PHPT1 (Q5R8L6; by similarity)

Literature: PMID:12468887, PMID:17200567, PMID:12383260, PMID:25574816, PMID:19836471

Enzyme classification: EC 3.9.1.3, phosphohistidine phosphatase
Gene Ontology function: GO:0101006 protein histidine phosphatase activity
Cross-references: MetaCyc RXN-17132; MetaCyc RXN-17133; KEGG R11259
Rhea entry RHEA:47960.
